MNXR150843: tryprostatin A,[reduced NADPH---hemoprotein reductase]:oxygen oxidoreductase

Reaction: fumitremorgin C (MNXM1100354) + [Oxidized NADPH---hemoprotein reductase] (MNXM729103) + 2 H2O (WATER) = tryprostatin A (MNXM1100356) + [Reduced NADPH---hemoprotein reductase] (MNXM728239) + O2 (MNXM735438)
Not balanced or not checked.
Compounds:
- fumitremorgin C (MNXM1100354; chebi:72763), C22H25N3O3, charge 0, SMILES COC1=CC=C2C(=C1)NC1=C2C[C@H]2C(=O)N3CCC[C@H]3C(=O)N2[C@H]1C=C(C)C
- [Oxidized NADPH---hemoprotein reductase] (MNXM729103; keggC:C03161)
- H2O (WATER; mnx:WATER), H2O, charge 0, SMILES [H]O[H]
- tryprostatin A (MNXM1100356; chebi:72761), C22H27N3O3, charge 0, SMILES COC1=CC2=C(C=C1)C(C[C@@H]1NC(=O)[C@@H]3CCCN3C1=O)=C(CC=C(C)C)N2
- [Reduced NADPH---hemoprotein reductase] (MNXM728239; keggC:C03024)
- O2 (MNXM735438; chebi:15379), O2, charge 0, SMILES O=O
EC numbers: 1.14.19.71 (fumitremorgin C synthase)

The same reaction in each source database:
- KEGG R10416 (tryprostatin A,[reduced NADPH---hemoprotein reductase]:oxygen oxidoreductase): Tryprostatin A + [Reduced NADPH---hemoprotein reductase] + Oxygen <=> Fumitremorgin C + [Oxidized NADPH---hemoprotein reductase] + 2 H2O
